Tyrosine, Tryptophan, and Phenylalanine Metabolism in Escherichia coli LF82
Subsystem of iLF82_1304, a genome-scale metabolic model of Escherichia coli LF82. It holds 23 reactions and 24 genes.

1. 3-deoxy-D-arabino-heptulosonate 7-phosphate synthetase (DDPA), EC 2.5.1.54
   D-Erythrose 4-phosphate + H2O + Phosphoenolpyruvate -> 2-Dehydro-3-deoxy-D-arabino-heptonate 7-phosphate + Phosphate  (cytosol)
   Genes: aroF or aroG or aroH

2. 3-dehydroquinate synthase (DHQS), EC 4.2.3.4
   2-Dehydro-3-deoxy-D-arabino-heptonate 7-phosphate -> 3-Dehydroquinate + Phosphate  (cytosol)
   Genes: aroB

3. 3-dehydroquinate dehydratase, irreversible (DHQTi), EC 4.2.1.10
   3-Dehydroquinate -> 3-Dehydroshikimate + H2O  (cytosol)
   Genes: aroD

4. Shikimate dehydrogenase (SHK3Dr), EC 1.1.1.25, 1.1.1.282
   3-Dehydroshikimate + H+ + Nicotinamide adenine dinucleotide phosphate - reduced <-> Nicotinamide adenine dinucleotide phosphate + Shikimate  (cytosol)
   Genes: ydiB or aroE

5. Shikimate kinase (SHKK), EC 2.7.1.71
   ATP + Shikimate -> ADP + H+ + Shikimate 5-phosphate  (cytosol)
   Genes: aroK or aroL

6. 3-phosphoshikimate 1-carboxyvinyltransferase (PSCVT), EC 2.5.1.19
   Phosphoenolpyruvate + Shikimate 5-phosphate <-> 5-O-(1-Carboxyvinyl)-3-phosphoshikimate + Phosphate  (cytosol)
   Genes: aroA

7. Chorismate synthase (CHORS), EC 4.2.3.5
   5-O-(1-Carboxyvinyl)-3-phosphoshikimate -> Chorismate + Phosphate  (cytosol)
   Genes: aroC

8. Chorismate mutase (CHORM), EC 5.4.99.5
   Chorismate -> Prephenate  (cytosol)
   Genes: pheA or tyrA

9. Prephenate dehydrogenase (PPND), EC 1.3.1.12
   Nicotinamide adenine dinucleotide + Prephenate -> 3-(4-Hydroxyphenyl)pyruvate + CO2 + Nicotinamide adenine dinucleotide - reduced  (cytosol)
   Genes: tyrA

10. Tyrosine transaminase (TYRTA), EC 2.6.1.57, 2.6.1.5, 2.6.1.9, 2.6.1.1
   2-Oxoglutarate + L-Tyrosine <-> 3-(4-Hydroxyphenyl)pyruvate + L-Glutamate  (cytosol)
   Genes: tyrB or aspC

11. Phenylalanine transaminase (PHETA1), EC 2.6.1.57, 2.6.1.5, 2.6.1.9, 2.6.1.1
   2-Oxoglutarate + L-Phenylalanine <-> L-Glutamate + Phenylpyruvate  (cytosol)
   Genes: tyrB or aspC or ilvE

12. Prephenate dehydratase (PPNDH), EC 4.2.1.91, 4.2.1.51
   H+ + Prephenate -> CO2 + H2O + Phenylpyruvate  (cytosol)
   Genes: pheA

13. Anthranilate synthase (ANS), EC 4.1.3.27
   Chorismate + L-Glutamine -> Anthranilate + L-Glutamate + H+ + Pyruvate  (cytosol)
   Genes: trpD and trpE

14. Acetyl-CoA:anthranilate acetyltransferase (ACANTHAT)
   Acetyl-CoA + Anthranilate -> N-Acetylanthranilate + Coenzyme A  (cytosol)
   Genes: nhoA

15. Anthranilate phosphoribosyltransferase (ANPRT), EC 2.4.2.18
   Anthranilate + 5-Phospho-alpha-D-ribose 1-diphosphate -> Diphosphate + N-(5-Phospho-D-ribosyl)anthranilate  (cytosol)
   Genes: trpD

16. Phosphoribosylanthranilate isomerase (irreversible) (PRAIi), EC 5.3.1.24
   N-(5-Phospho-D-ribosyl)anthranilate -> 1-(2-Carboxyphenylamino)-1-deoxy-D-ribulose 5-phosphate  (cytosol)
   Genes: trpC

17. Indole-3-glycerol-phosphate synthase (IGPS), EC 4.1.1.48
   1-(2-Carboxyphenylamino)-1-deoxy-D-ribulose 5-phosphate + H+ -> C'-(3-Indolyl)-glycerol 3-phosphate + CO2 + H2O  (cytosol)
   Genes: trpC

18. Tryptophan synthase (indoleglycerol phosphate) (TRPS1), EC 4.2.1.20
   C'-(3-Indolyl)-glycerol 3-phosphate + L-Serine -> Glyceraldehyde 3-phosphate + H2O + L-Tryptophan  (cytosol)
   Genes: trpA and trpB

19. Tryptophanase (L-tryptophan) (TRPAS2), EC 4.1.99.1
   H2O + L-Tryptophan <-> Indole + Ammonium + Pyruvate  (cytosol)
   Genes: tnaA

20. Tryptophan synthase (indole) (TRPS2), EC 4.2.1.122, 4.2.1.20
   Indole + L-Serine -> H2O + L-Tryptophan  (cytosol)
   Genes: trpA and trpB

21. Tryptophan synthase (indoleglycerol phosphate) (TRPS3), EC 4.1.2.8, 4.2.1.20
   C'-(3-Indolyl)-glycerol 3-phosphate -> Glyceraldehyde 3-phosphate + Indole  (cytosol)
   Genes: trpA and trpB

22. Quinate dehydrogenase (QUINDH), EC 1.1.1.24, 1.1.1.282
   Nicotinamide adenine dinucleotide + Quinate <-> 3-Dehydroquinate + 2 H+ + Nicotinamide adenine dinucleotide - reduced  (cytosol)
   Genes: ydiB

23. Phospho-L-tyrosine phosphatase (periplasmic) (TYRPpp)
   H2O + Phosphotyrosine -> Phosphate + L-Tyrosine  (periplasm)
   Genes: aphA